# Osteopetrosis, mild autosomal recessive form
Organism: Homo sapiens
Source: DisGeNet, disease

Members (2):
CLCN7, TNFSF11